probable transporter (PA5510)

Organism: Pseudomonas aeruginosa PAO1
Location: Cytoplasmic Membrane
General function: transmembrane transport, transport, amino acid transmembrane transport
Specific function: amino acid transmembrane transporter activity